MNXR119858: reaction in the MetaNetX namespace

Reaction: notoamide E (MNXM1100726) + H(+) (MNXM1) + O2 (MNXM735438) + NADPH (MNXM738702) = notoamide C (MNXM149138) + NADP(+) (MNXM5) + H2O (WATER)
Mass and charge balanced.
Compounds:
- notoamide E (MNXM1100726; chebi:145684), C26H31N3O3, charge 0, SMILES C=CC(C)(C)C1=C(C[C@@H]2NC(=O)[C@@H]3CCCN3C2=O)C2=C(N1)C1=C(C=C2)OC(C)(C)C=C1
- H(+) (MNXM1; mnx:PROTON), H, charge 1, SMILES [H+]
- O2 (MNXM735438; chebi:15379), O2, charge 0, SMILES O=O
- NADPH (MNXM738702; chebi:57783), C21H26N7O17P3, charge -4, SMILES NC(=O)C1=CN([C@@H]2O[C@H](COP(=O)([O-])OP(=O)([O-])OC[C@H]3O[C@@H](N4C=NC5=C4N=CN=C5N)[C@H](OP(=O)([O-])[O-])[C@@H]3O)[C@@H](O)[C@H]2O)C=CC1
- notoamide C (MNXM149138; chebi:145685), C26H31N3O4, charge 0, SMILES C=CC(C)(C)[C@]1(C[C@@H]2NC(=O)[C@@H]3CCCN3C2=O)C(=O)NC2=C3C=CC(C)(C)OC3=CC=C21
- NADP(+) (MNXM5; chebi:58349), C21H25N7O17P3, charge -3, SMILES NC(=O)C1=CC=C[N+]([C@@H]2O[C@H](COP(=O)([O-])OP(=O)([O-])OC[C@H]3O[C@@H](N4C=NC5=C4N=CN=C5N)[C@H](OP(=O)([O-])[O-])[C@@H]3O)[C@@H](O)[C@H]2O)=C1
- H2O (WATER; mnx:WATER), H2O, charge 0, SMILES [H]O[H]
EC numbers: 1.14.13

The same reaction in each source database:
- MetaCyc RXN-16110: notoamide E + NADPH + H+ + dioxygen => notoamide C + NADP+ + H2O
- Rhea 62348: notoamide E + NADPH + O2 + H(+) = notoamide C + NADP(+) + H2O
- ModelSEED rxn45039: NADPH + O2 + H+ + notoamide E = H2O + NADP + notoamide C
